iCstr1054FB23 (BioModels MODEL2304270001): Reactions with no subsystem (part 5 of 8)
Organism: Corynebacterium striatum
1228 reactions and 418 genes.

594. D-serine transport via proton symport
   H+ (h_e) + D-Serine (ser__D_e) -> H+ (h_c) + D-Serine (ser__D_c)  (default)
   Genes: I6I11_12800
   MetaNetX MNXR97798

595. D Amino acid dehydrogenase  ser D
   FAD + H2O + D-Serine -> FADH2 + Hydroxypyruvate + Ammonium + 2 H+  (default)
   Genes: I6I11_03625

596. D-serine dehydrogenase
   NADP+ + D-Serine <-> 2-Aminomalonate semialdehyde + H+ + NADPH  (default)
   Genes: I6I11_09685
   Rhea 30107, 30108; MetaNetX MNXR97797

597. L-serine dehydrogenase, EC 1.1.1.276
   NADP+ + L-Serine <-> 2-Aminomalonate semialdehyde + H+ + NADPH  (default)
   Genes: I6I11_09685
   Rhea 21596, 21597; KEGG R06126; MetaNetX MNXR101242

598. Deoxyuridine kinase (ATP:Deoxyuridine)
   ATP + Deoxyuridine -> ADP + DUMP + H+  (default)

599. 1-deoxy-d-xyluose transport
   1-deoxy-D-xylulose (dxyl_e) <-> 1-deoxy-D-xylulose (dxyl_p)  (default)
   Rhea 28446, 28447; MetaNetX MNXR97833

600. 1-deoxy-d-xyluose transport
   1-deoxy-D-xylulose (dxyl_p) + H+ (h_p) -> 1-deoxy-D-xylulose (dxyl_c) + H+ (h_c)  (default)
   MetaNetX MNXR97834

601. D-lactate transport via diffusion (extracellular to periplasm)
   D-Lactate (lac__D_e) <-> D-Lactate (lac__D_p)  (default)
   MetaNetX MNXR97840

602. D-lactate transport via proton symport (periplasm)
   H+ (h_p) + D-Lactate (lac__D_p) -> H+ (h_c) + D-Lactate (lac__D_c)  (default)
   Genes: I6I11_01295
   MetaNetX MNXR97838

603. D-lactate dehydrogenase
   D-Lactate + Ubiquinone-8 -> Pyruvate + Ubiquinol-8  (default)
   Genes: I6I11_01145 or I6I11_02575
   Rhea 29079, 29080; MetaNetX MNXR101039

604. 3 hydroxyacyl CoA dehydratase  3 hydroxy  5Z  dodedecenyl CoA
   S 3 hydroxy 5Z dodedecenyl CoA <-> Trans cis dodedeca 2 5 dienoyl CoA + H2O  (default)
   Genes: I6I11_00350

605. 3 hydroxyacyl Coa dehydratase   3R  3 hydroxy  5Z  dodedecenyl CoA
   (R)-Hydroxydodecanoyl-5-en-CoA + 4 H+ <-> Trans cis dodedeca 2 5 dienoyl CoA + H2O  (default)

606. 3 hydroxyacyl CoA dehydratase  3 hydroxy  5Z  tetradecenyl CoA
   3-hydroxy-(5Z)-dodecenoyl-CoA <-> H2O + Trans cis tetradeca 2 5 dienoyl CoA  (default)
   Genes: I6I11_00350

607. 3 hydroxyacyl Coa dehydratase   3R  3 hydroxy  5Z  tetradecenyl CoA
   3 hydroxy 5Z tetradecenyl CoA <-> H2O + Trans cis tetradeca 2 5 dienoyl CoA  (default)

608. 3 hydroxyacyl CoA dehydratase  3 hydroxy  5Z 8Z  tetradec dienyl CoA
   S 3 hydroxy 5Z 8Z tetradecedienyl CoA <-> H2O + Trans cis cis tetradec 2 5 8 trienoyl CoA  (default)
   Genes: I6I11_00350

609. 3 hydroxyacyl Coa dehydratase   3R  3 hydroxy 5Z 8Z  tetradecedienyl CoA
   3 hydroxy 5Z 8Z tetradecedienyl CoA <-> H2O + Trans cis cis tetradec 2 5 8 trienoyl CoA  (default)

610. 3 hydroxyacyl CoA dehydratase  3 hydroxy  6Z  dodedecenyl CoA
   S 3 hydroxy 6Z dodedecenyl CoA <-> Trans cis dodedec 2 6 dienoyl CoA + H2O  (default)
   Genes: I6I11_00350

611. 3 hydroxyacyl Coa dehydratase   R  3 hydroxy  6Z  dodedecenyl CoA
   3 hydroxy 6Z dodedecenyl CoA <-> Trans cis dodedec 2 6 dienoyl CoA + H2O  (default)

612. 3 hydroxyacyl CoA dehydratase  3 hydroxy  4Z  decenyl CoA
   3 Hydroxy 4Z decenoyl CoA <-> 2 trans 4 cis decadienoyl CoA + H2O  (default)
   Genes: I6I11_00350

613. 3 hydroxyacyl Coa dehydratase   R  3 hydroxy  4Z  decenyl CoA
   3 Hydroxy 4Z decenoyl CoA <-> 2 trans 4 cis decadienoyl CoA + H2O  (default)

614. Iron (II) transport via ABC system
   ATP + Fe2+ + H2O -> ADP + Fe2+ + H+ + Phosphate  (default)
   Genes: I6I11_12170 or I6I11_13310 or I6I11_13315 or I6I11_02715 or I6I11_13305
   MetaNetX MNXR99504

615. Ferric-dicitrate transport via ton system (extracellular)
   Fe(III)dicitrate (fe3dcit_e) + H+ (h_p) -> Fe(III)dicitrate (fe3dcit_p) + H+ (h_c)  (default)
   MetaNetX MNXR99509

616. Iron transport from ferric dicitrate via ABC system  periplasm
   ATP + Fe(III)dicitrate + H2O -> ADP + Fe(III)dicitrate + H+ + Phosphate  (default)
   Genes: I6I11_10990 or I6I11_01535 or (I6I11_10990 and I6I11_13310)

617. Iron transport from ferric-dicitrate via ABC system (periplasm)
   ATP + Fe(III)dicitrate + H2O -> ADP + 2 Citrate + Iron (Fe3+) + 13 H+ + Phosphate  (default)
   Genes: I6I11_09570 or I6I11_10990 or I6I11_01535 or (I6I11_10990 and I6I11_13310)
   MetaNetX MNXR99508

618. Iron (III) transport via ABC system (GTP) (periplasm)
   Iron (Fe3+) + GTP + H2O -> Iron (Fe3+) + GDP + H+ + Phosphate  (default)
   Genes: I6I11_12035
   MetaNetX MNXR99513

619. Iron (III) transport via ABC system, EC 3.6.3.30
   ATP + Iron (Fe3+) + H2O -> ADP + Iron (Fe3+) + H+ + Phosphate  (default)
   Genes: I6I11_09565 or I6I11_10990 or I6I11_11095 or I6I11_05710 or (I6I11_09565 and I6I11_10990) or (I6I11_09565 and I6I11_11095) or (I6I11_09565 and I6I11_05710)
   Rhea 12332, 12333; MetaNetX MNXR99525

620. Iron  III  dicitrate transport via ABC system
   ATP + 2 Citrate + Iron (Fe3+) + H2O -> ADP + 2 Citrate + Iron (Fe3+) + H+ + Phosphate  (default)
   Genes: I6I11_05710 or I6I11_05715 or (I6I11_07390 and I6I11_12180) or (I6I11_05710 and I6I11_05715)
   MetaNetX MNXR99538

621. Fe-enterobactin transport via ton system (extracellular)
   Fe-enterobactin (feenter_e) + H+ (h_p) -> Fe-enterobactin (feenter_p) + H+ (h_c)  (default)
   MetaNetX MNXR99549

622. Fe-enterobactin transport via ABC system (periplasm), EC 3.6.3.34
   ATP + Fe-enterobactin + H2O -> ADP + Fe-enterobactin + H+ + Phosphate  (default)
   Genes: (I6I11_12170 and I6I11_12180) or (I6I11_12170 and I6I11_07380 and I6I11_12180)
   MetaNetX MNXR99546

623. Fe-enterobactin reduction via nadph
   2 Fe-enterobactin + NADPH -> 2 Enterochelin + 2 Fe2+ + H+ + NADP+  (default)

624. Enterochelin transport2 via ABC system periplasm
   ATP + Enterochelin + H2O -> ADP + Enterochelin + H+ + Phosphate  (default)
   Genes: I6I11_02700
   MetaNetX MNXR99542

625. Enterochelin transport (secretion periplasm)
   Enterochelin (enter_p) + H+ (h_p) -> Enterochelin (enter_e) + H+ (h_c)  (default)
   MetaNetX MNXR99548

626. FGFT
   N2-Formyl-N1-(5-phospho-D-ribosyl)glycinamide + 2 H+ + 5,6,7,8-Tetrahydrofolate -> N1-(5-Phospho-D-ribosyl)glycinamide + H2O + 5,10-Methenyltetrahydrofolate  (default)
   Genes: I6I11_07240

627. MTAM_1
   5-Formyltetrahydrofolate + H+ <-> H2O + 5,10-Methenyltetrahydrofolate  (default)

628. D-fructose transport via PEP:Pyr PTS
   D-Fructose + Phosphoenolpyruvate -> D-Fructose 1-phosphate + Pyruvate  (default)
   Genes: I6I11_03775 or (I6I11_03765 and I6I11_03780)
   MetaNetX MNXR99661

629. D-fructose 1-phosphate phosphatase
   D-Fructose 1-phosphate + H2O -> D-Fructose + Phosphate  (default)
   Genes: I6I11_08150 or I6I11_02435

630. Fructose-1-phosphate kinase, EC 2.7.1.56
   ATP + D-Fructose 1-phosphate -> ADP + D-Fructose 1,6-bisphosphate + H+  (default)
   Genes: I6I11_03770
   Rhea 14213, 14214; MetaNetX MNXR99652

631. Fructose-bisphosphatase, EC 3.1.3.11
   D-Fructose 1,6-bisphosphate + H2O -> D-Fructose 6-phosphate + Phosphate  (default)
   Genes: I6I11_08150 or I6I11_13230 or I6I11_13500 or I6I11_00740
   Rhea 11064, 11065; MetaNetX MNXR99465

632. D-fructose 6-phosphate phosphatase
   D-Fructose 6-phosphate + H2O -> D-Fructose + Phosphate  (default)
   Genes: I6I11_08150 or I6I11_02435
   MetaNetX MNXR99077

633. Phosphofructokinase, EC 2.7.1.11
   ATP + D-Fructose 6-phosphate -> ADP + D-Fructose 1,6-bisphosphate + H+  (default)
   Genes: I6I11_01650
   Rhea 16109, 16110; MetaNetX MNXR102507

634. Glucose-6-phosphate isomerase, EC 5.3.1.9
   D-Glucose 6-phosphate <-> D-Fructose 6-phosphate  (default)
   Genes: I6I11_13590
   MetaNetX MNXR102535

635. Fructose transport via PEP:Pyr PTS (f6p generating)
   D-Fructose + Phosphoenolpyruvate -> D-Fructose 6-phosphate + Pyruvate  (default)
   Genes: I6I11_03775
   MetaNetX MNXR99662

636. D-fructose transport via diffusion (extracellular to periplasm)
   D-Fructose (fru_e) <-> D-Fructose (fru_p)  (default)
   MetaNetX MNXR99663

637. D-fructose transport via PEP:Pyr PTS (periplasm)
   D-Fructose + Phosphoenolpyruvate -> D-Fructose 1-phosphate + Pyruvate  (default)
   Genes: I6I11_03765
   MetaNetX MNXR99661

638. Fumarate transport via proton symport (3 H) (periplasm)
   Fumarate (fum_p) + 3 H+ (h_p) -> Fumarate (fum_c) + 3 H+ (h_c)  (default)
   Genes: I6I11_11120 or I6I11_02455 or I6I11_02710
   MetaNetX MNXR99712

639. Fumarate reversible transport via symport
   Fumarate (fum_e) + H+ (h_e) -> Fumarate (fum_c) + H+ (h_c)  (default)
   Genes: I6I11_01510
   MetaNetX MNXR99713

640. Glycero-3-phosphoethanolamine transport via diffusion (extracellular to periplasm)
   Sn-Glycero-3-phosphoethanolamine (g3pe_e) <-> Sn-Glycero-3-phosphoethanolamine (g3pe_p)  (default)
   MetaNetX MNXR99884

641. Sn-glycerol-3-phosphoethanolamine transport via ABC system (periplasm)
   ATP + Sn-Glycero-3-phosphoethanolamine + H2O -> ADP + Sn-Glycero-3-phosphoethanolamine + H+ + Phosphate  (default)
   MetaNetX MNXR99883

642. Glutamate 5 semialdehyde dehydrogenase, EC 1.2.1.41
   L-Glutamate 5-phosphate + H+ + NADH -> L-Glutamate 5-semialdehyde + NAD+ + Phosphate  (default)
   Genes: I6I11_05705
   MetaNetX MNXR99898

643. Galactitol transport via PEP:Pyr PTS
   Galactitol + Phosphoenolpyruvate -> Galactitol 1-phosphate + Pyruvate  (default)
   Genes: I6I11_03765 and I6I11_03780
   MetaNetX MNXR100018

644. D-glucosamine transport via PEP:Pyr PTS
   D-Glucosamine + Phosphoenolpyruvate -> D-Glucosamine 6-phosphate + Pyruvate  (default)
   Genes: I6I11_03765 and I6I11_03780
   MetaNetX MNXR100034

645. GDP diphosphokinase, EC 2.7.6.5
   ATP + GDP -> AMP + Guanosine 3',5'-bis(diphosphate)  (default)
   Genes: I6I11_01955
   Rhea 28098, 28099; MetaNetX MNXR100088

646. GDPDPKE
   ATP + GTP + 6 H+ -> AMP + PppGpp  (default)

647. GDTPR
   H2O + PppGpp -> 7 H+ + Phosphate + Guanosine 3',5'-bis(diphosphate)  (default)
   Genes: I6I11_00590

648. Guanosine 3'-diphosphate 5'-triphosphate 3'-diphosphatase, EC 3.1.7.2
   Guanosine 3'-diphosphate 5'-triphosphate + H2O -> GTP + Diphosphate + H+  (default)
   Genes: I6I11_01955
   Rhea 33055, 33056; MetaNetX MNXR100094

649. D-gluconate transport via proton symport, reversible
   D-Gluconate (glcn__D_e) + H+ (h_e) -> D-Gluconate (glcn__D_c) + H+ (h_c)  (default)
   Genes: I6I11_12645
   Rhea 28831, 28832; MetaNetX MNXR100209

650. D-gluconate transport via diffusion (extracellular to periplasm)
   D-Gluconate (glcn__D_e) <-> D-Gluconate (glcn__D_p)  (default)
   MetaNetX MNXR100210

651. D-gluconate transport via proton symport, reversible (periplasm)
   D-Gluconate (glcn__D_p) + H+ (h_p) -> D-Gluconate (glcn__D_c) + H+ (h_c)  (default)
   Genes: I6I11_12645
   Rhea 28831, 28832; MetaNetX MNXR100209

652. Transport by Glut-5 Transporter into Extracellular Space
   D-Glucarate (glcr_e) <-> D-Glucarate (glcr_c)  (default)

653. Glucoronate dehydrogenase
   D-Glucuronate + H2O + NAD+ <-> D-Glucarate + 2 H+ + NADH  (default)

654. D-glucuronat transport via diffusion (extracellular to periplasm)
   D-Glucuronate (glcur_e) <-> D-Glucuronate (glcur_p)  (default)
   MetaNetX MNXR100235

655. D-glucuronate transport via proton symport, reversible (periplasm)
   D-Glucuronate (glcur_p) + H+ (h_p) -> D-Glucuronate (glcur_c) + H+ (h_c)  (default)
   Genes: I6I11_01130
   Rhea 28955, 28956; MetaNetX MNXR100234

656. D-glucose transport via ABC system, EC 3.6.3.17
   ATP + D-Glucose + H2O -> ADP + D-Glucose + H+ + Phosphate  (default)
   Genes: I6I11_12430 or (I6I11_12415 and I6I11_12425 and I6I11_12420)
   MetaNetX MNXR100236

657. Manose epimerase
   D-Mannose <-> D-Glucose  (default)

658. D-glucose transport via PEP:Pyr PTS
   D-Glucose + Phosphoenolpyruvate -> D-Glucose 6-phosphate + Pyruvate  (default)
   Genes: I6I11_07225 or (I6I11_03765 and I6I11_03780)
   MetaNetX MNXR100237

659. Glucose 6-phosphate dehydrogenase, EC 1.1.1.363, 1.1.1.49
   D-Glucose 6-phosphate + NADP+ <-> 6-phospho-D-glucono-1,5-lactone + H+ + NADPH  (default)
   Genes: I6I11_02220
   Rhea 15841, 15842; KEGG R00835; MetaNetX MNXR99907

660. Myo Inositol 1 phosphate synthase, EC 5.5.1.4
   D-Glucose 6-phosphate -> 1D-myo-Inositol 1-phosphate  (default)
   Genes: I6I11_12895
   MetaNetX MNXR101571

661. Alpha,alpha-trehalose-phosphate synthase (UDP-forming), EC 2.4.1.15
   D-Glucose 6-phosphate + UDPglucose -> H+ + Alpha,alpha'-Trehalose 6-phosphate + UDP  (default)
   Genes: I6I11_06810
   Rhea 18889, 18890; KEGG R00836, R06043; MetaNetX MNXR143415

662. Trehalose-phosphatase, EC 3.1.3.12
   H2O + Alpha,alpha'-Trehalose 6-phosphate -> Phosphate + Trehalose  (default)
   Genes: I6I11_06820
   Rhea 23420, 23421; KEGG R02778, R06228; MetaNetX MNXR104926

663. L-glutamine transport via ABC system, EC 3.6.3.21
   ATP + L-Glutamine + H2O -> ADP + L-Glutamine + H+ + Phosphate  (default)
   Genes: I6I11_06875 or I6I11_02985 or I6I11_02990 or (I6I11_07200 and I6I11_13625) or (I6I11_03855 and I6I11_02990) or (I6I11_03845 and I6I11_03850 and I6I11_03855 and I6I11_03840)
   Rhea 29895, 29896; MetaNetX MNXR100258

664. L-glutamine transport via diffusion (extracellular to periplasm)
   L-Glutamine (gln__L_e) <-> L-Glutamine (gln__L_p)  (default)
   MetaNetX MNXR100259

665. L-glutamine transport via ABC system (periplasm), EC 3.6.3.21
   ATP + L-Glutamine + H2O -> ADP + L-Glutamine + H+ + Phosphate  (default)
   Genes: (I6I11_13245 and I6I11_02980) or (I6I11_02980 and I6I11_02990) or (I6I11_02985 and I6I11_02990) or (I6I11_02980 and I6I11_03855 and I6I11_03840)
   Rhea 29895, 29896; MetaNetX MNXR100258

666. L-glutamate transport via ABC system, EC 3.6.3.21
   ATP + L-Glutamate + H2O -> ADP + L-Glutamate + H+ + Phosphate  (default)
   Genes: I6I11_02985 or I6I11_02990 or (I6I11_02985 and I6I11_02990)
   Rhea 29035, 29036; MetaNetX MNXR100299

667. L glutamate transport via proton symport  reversible
   L-Glutamate (glu__L_e) + H+ (h_e) -> L-Glutamate (glu__L_c) + H+ (h_c)  (default)
   Genes: I6I11_00855
   MetaNetX MNXR100300

668. Na+/glutamate symport
   L-Glutamate (glu__L_e) + Sodium (na1_e) -> L-Glutamate (glu__L_c) + Sodium (na1_c)  (default)
   Genes: I6I11_07255 or I6I11_13195
   Rhea 29031, 29032; MetaNetX MNXR100285

669. L-glutamate transport via diffusion (extracellular to periplasm)
   L-Glutamate (glu__L_e) <-> L-Glutamate (glu__L_p)  (default)
   MetaNetX MNXR100301

670. L-glutamate transport via ABC system (periplasm), EC 3.6.3.21
   ATP + L-Glutamate + H2O -> ADP + L-Glutamate + H+ + Phosphate  (default)
   Genes: I6I11_03855 or I6I11_03840 or (I6I11_03410 and I6I11_03855) or (I6I11_03855 and I6I11_03840)
   Rhea 29035, 29036; MetaNetX MNXR100299

671. Na+/glutamate symport (periplasm)
   L-Glutamate (glu__L_p) + Sodium (na1_p) -> L-Glutamate (glu__L_c) + Sodium (na1_c)  (default)
   Genes: I6I11_07255
   Rhea 29031, 29032; MetaNetX MNXR100285

672. Glyceraldehyde facilitated diffusion
   D-Glyceraldehyde (glyald_e) <-> D-Glyceraldehyde (glyald_c)  (default)
   Genes: I6I11_08160
   MetaNetX MNXR100311

673. Glycine betaine transport via ABC system
   ATP + Glycine betaine + H2O -> ADP + Glycine betaine + H+ + Phosphate  (default)
   Genes: I6I11_07320 or (I6I11_07305 and I6I11_07310 and I6I11_07315 and I6I11_07320)
   Rhea 32783, 32784; MetaNetX MNXR100314

674. Glycine betaine transport via proton symport, reversible
   Glycine betaine (glyb_e) + H+ (h_e) -> Glycine betaine (glyb_c) + H+ (h_c)  (default)
   Genes: I6I11_00195 or I6I11_05605
   MetaNetX MNXR100315

675. Sn-Glycerol 3-phosphate transport via ABC system, EC 3.6.3.20
   ATP + Glycerol 3-phosphate + H2O -> ADP + Glycerol 3-phosphate + H+ + Phosphate  (default)
   Genes: I6I11_12430
   Rhea 21668, 21669; MetaNetX MNXR100320

676. Glycolate transport via proton symport, reversible
   Glycolate (glyclt_e) + H+ (h_e) -> Glycolate (glyclt_c) + H+ (h_c)  (default)
   Genes: I6I11_01295
   Rhea 29411, 29412; MetaNetX MNXR100334

677. Glycolate oxidase
   Glycolate + Ubiquinone-8 -> Glyoxylate + Ubiquinol-8  (default)
   Genes: I6I11_01145
   MetaNetX MNXR100339

678. Glycolate oxidase
   2-Demethylmenaquinone 8 + Glycolate -> 2-Demethylmenaquinol 8 + Glyoxylate  (default)
   Genes: I6I11_01145
   MetaNetX MNXR100341

679. S-adenosylmethione:2-demthylmenaquinole methyltransferase (menaquinone 8), EC 2.1.1.163
   2-Demethylmenaquinol 8 + S-Adenosyl-L-methionine -> S-Adenosyl-L-homocysteine + H+ + Menaquinol 8  (default)
   Genes: I6I11_11155
   Rhea 30063, 30064; MetaNetX MNXR95819

680. Tetrathionate Dehydrogenase Demethylmenaquinol 8 periplasm
   2-Demethylmenaquinol 8 + Tetrathionate -> 2-Demethylmenaquinone 8 + 2 Thiosulfate  (default)
   MetaNetX MNXR104780

681. S-adenosylmethione:2-demthylmenaquinone methyltransferase (menaquinone 8)
   2-Demethylmenaquinone 8 + S-Adenosyl-L-methionine + H+ -> S-Adenosyl-L-homocysteine + Menaquinol 8  (default)
   Genes: I6I11_11155
   MetaNetX MNXR95822

682. S-adenosylmethione:2-demethylmenaquinone methyltransferase
   2-Demethylmenaquinone 8 + S-Adenosyl-L-methionine -> S-Adenosyl-L-homocysteine + H+ + Menaquinone 8  (default)
   Genes: I6I11_11155 or I6I11_02955
   MetaNetX MNXR95823

683. Thiosulfate transport via ABC system (periplasm), EC 3.6.3.25
   ATP + H2O + Thiosulfate -> ADP + H+ + Phosphate + Thiosulfate  (default)
   Genes: I6I11_08595
   Rhea 29871, 29872; MetaNetX MNXR104964

684. Glycolate transport via diffusion (extracellular to periplasm)
   Glycolate (glyclt_e) <-> Glycolate (glyclt_p)  (default)
   Rhea 29447, 29448; MetaNetX MNXR100333

685. Glycolate transport via proton symport, reversible (periplasm)
   Glycolate (glyclt_p) + H+ (h_p) -> Glycolate (glyclt_c) + H+ (h_c)  (default)
   Genes: I6I11_01295
   Rhea 29411, 29412; MetaNetX MNXR100334

686. Glycolate transport via sodium symport (periplasm)
   Glycolate (glyclt_p) + Sodium (na1_p) -> Glycolate (glyclt_c) + Sodium (na1_c)  (default)
   Genes: I6I11_13435
   MetaNetX MNXR100335

687. GLYCS_II
   H2O + (R)-S-Lactoylglutathione -> Reduced glutathione + H+ + L-Lactate  (default)
   Genes: I6I11_09730

688. LACLt2
   L-Lactate (lac__L_e) <-> L-Lactate (lac__L_c)  (default)
   Genes: I6I11_01295

689. L-Lactate dehydrogenase (ubiquinone), EC 1.1.2.3
   L-Lactate + Ubiquinone-8 -> Pyruvate + Ubiquinol-8  (default)
   Genes: I6I11_13520 or (I6I11_01280 and I6I11_01285 and I6I11_01290)
   MetaNetX MNXR101273

690. Glycerol transport via channel
   Glycerol (glyc_c) <-> Glycerol (glyc_e)  (default)
   Genes: I6I11_08160
   Rhea 29675, 29676; MetaNetX MNXR100343

691. L Glycinylglutamine transport via diffusion  extracellular to periplasm
   L glycinylglutamine (glygln_e) <-> L glycinylglutamine (glygln_p)  (default)

692. L Glycinylglutamine  Gly Gln  transport via ABC system  periplasm
   ATP + L glycinylglutamine + H2O -> ADP + L glycinylglutamine + H+ + Phosphate  (default)
   Genes: (I6I11_05585 and I6I11_05590) or (I6I11_05585 and I6I11_05590 and I6I11_05580)

693. Aminopeptidase  Gly Gln
   L glycinylglutamine + H2O -> L-Glutamine + Glycine  (default)
   Genes: I6I11_04860

694. Dipeptide transport via ABC system gly-gln
   ATP + Gly-Gln + H2O -> ADP + Gly-Gln + H+ + Phosphate  (default)
   Genes: I6I11_05890

695. L Histidinylglycine transport via diffusion  extracellular to periplasm
   L glycinylglutamate (glyglu_e) <-> L glycinylglutamate (glyglu_p)  (default)

696. L Glycinylglutamate  Gly Glu  transport via ABC system  periplasm
   ATP + L glycinylglutamate + H2O -> ADP + L glycinylglutamate + H+ + Phosphate  (default)
   Genes: (I6I11_05585 and I6I11_05590) or (I6I11_05585 and I6I11_05590 and I6I11_05580)

697. Aminopeptidase  Gly Glu
   L glycinylglutamate + H2O -> L-Glutamate + Glycine  (default)
   Genes: I6I11_04860

698. Tripeptide transport
   ATP + Glycine-glycine-glutamine tripeptide + H2O -> ADP + Glycine-glycine-glutamine tripeptide + H+ + Phosphate  (default)
   Genes: I6I11_05890

699. Aminopeptidase
   Glycine-glycine-glutamine tripeptide + H2O -> L-Glutamine + 2 Glycine  (default)
   Genes: I6I11_03005

700. L Glycinylglycine transport via diffusion  extracellular to periplasm
   Glycylglycine (glygly_e) <-> Glycylglycine (glygly_p)  (default)

701. L Glycinilglycine  Gly Gly  transport via ABC system  periplasm
   ATP + Glycylglycine + H2O -> ADP + Glycylglycine + H+ + Phosphate  (default)
   Genes: (I6I11_05585 and I6I11_05590) or (I6I11_05585 and I6I11_05590 and I6I11_05580)

702. Hydrolysis of glycylycine for uptake
   Glycylglycine + H2O -> 2 Glycine  (default)
   Genes: I6I11_04860
   MetaNetX MNXR100345

703. Gly-Leu ABC transporters
   ATP + Gly-Leu + H2O -> ADP + Gly-Leu + Phosphate + H+  (default)
   Genes: I6I11_05890

704. L Glycinylmethionine transport via diffusion  extracellular to periplasm
   L Glycinylmethionine (glymet_e) <-> L Glycinylmethionine (glymet_p)  (default)

705. L Glycinylmethionine  Gly Met  transport via ABC system  periplasm
   ATP + L Glycinylmethionine + H2O -> ADP + L Glycinylmethionine + H+ + Phosphate  (default)
   Genes: (I6I11_05585 and I6I11_05590) or (I6I11_05585 and I6I11_05590 and I6I11_05580)

706. Aminopeptidase  Gly Met
   L Glycinylmethionine + H2O -> Glycine + L-Methionine  (default)
   Genes: I6I11_04860

707. Dipeptide transport via ABC system gly-met
   ATP + Gly-Met + H2O -> ADP + Gly-Met + H+ + Phosphate  (default)
   Genes: I6I11_05890

708. L GlyPhe transport via diffusion  extracellular to periplasm
   Glycylphenylalanine (gly_phe__L_e) <-> Glycylphenylalanine (gly_phe__L_p)  (default)

709. L Glycinilphenylalanin  Gly Phe  transport via ABC system  periplasm
   ATP + Glycylphenylalanine + H2O -> ADP + Glycylphenylalanine + H+ + Phosphate  (default)
   Genes: (I6I11_05585 and I6I11_05590) or (I6I11_05585 and I6I11_05590 and I6I11_05580)

710. Hydrolysis of glycylphenylalanine, EC 3.4.11.2
   Glycylphenylalanine + H2O -> Glycine + L-Phenylalanine  (default)
   Genes: I6I11_04860
   MetaNetX MNXR143145

711. Gly-Phe ABC transporters
   ATP + Glycylphenylalanine + H2O -> ADP + Glycylphenylalanine + Phosphate + H+  (default)
   Genes: I6I11_05890

712. L Glycinylserine transport via diffusion  extracellular to periplasm
   L glycinylserine (glyser_e) <-> L glycinylserine (glyser_p)  (default)

713. L Glycinylserine  Gly Ser  transport via ABC system  periplasm
   ATP + L glycinylserine + H2O -> ADP + L glycinylserine + H+ + Phosphate  (default)
   Genes: (I6I11_05585 and I6I11_05590) or (I6I11_05585 and I6I11_05590 and I6I11_05580)

714. Aminopeptidase  Gly Ser
   L glycinylserine + H2O -> Glycine + L-Serine  (default)
   Genes: I6I11_04860

715. Gly-Try ABC transporters
   ATP + Gly-Tyr + H2O -> ADP + Gly-Tyr + Phosphate + H+  (default)
   Genes: I6I11_05890

716. Glycine transport via ABC system
   ATP + Glycine + H2O -> ADP + Glycine + H+ + Phosphate  (default)
   Genes: I6I11_02985 or I6I11_02990
   MetaNetX MNXR100367

717. Glycine reversible transport via proton symport
   Glycine (gly_e) + H+ (h_e) -> Glycine (gly_c) + H+ (h_c)  (default)
   Genes: I6I11_12800
   Rhea 28899, 28900; MetaNetX MNXR100368

718. Glycine transport via sodium symport
   Glycine (gly_e) + Sodium (na1_e) -> Glycine (gly_c) + Sodium (na1_c)  (default)
   Genes: I6I11_06485
   MetaNetX MNXR100351

719. Glycine transport via diffusion (extracellular to periplasm)
   Glycine (gly_e) <-> Glycine (gly_p)  (default)
   MetaNetX MNXR100371

720. Glycine transport via ABC system
   ATP + Glycine + H2O -> ADP + Glycine + H+ + Phosphate  (default)
   Genes: I6I11_03840
   MetaNetX MNXR100367

721. Glycine transport in via sodium symport (periplasm)
   Glycine (gly_p) + Sodium (na1_p) -> Glycine (gly_c) + Sodium (na1_c)  (default)
   Genes: I6I11_12800
   MetaNetX MNXR100351

722. Phosphogluconate phosphatase
   6-Phospho-D-gluconate + H2O -> D-Gluconate + Phosphate  (default)
   Genes: I6I11_02435

723. Glutathione transport
   ATP + Reduced glutathione + H2O -> ADP + Reduced glutathione + H+ + Phosphate  (default)
   Genes: I6I11_10375 or (I6I11_10375 and I6I11_05590) or (I6I11_02985 and I6I11_03410) or (I6I11_02985 and I6I11_02990) or (I6I11_06245 and I6I11_06255 and I6I11_06260 and I6I11_06250)

724. GTP cyclohydrolase II
   GTP + 3 H2O -> 2 5 Diamino 6 hydroxy 4 5 phosphoribosylamino pyrimidine + Formate + 2 H+ + Diphosphate  (default)
   Genes: I6I11_02155
   MetaNetX MNXR100454

725. Diaminohydroxyphosphoribosylaminopyrimidine deaminase
   2 5 Diamino 6 hydroxy 4 5 phosphoribosylamino pyrimidine + H2O + H+ -> 5-Amino-6-(5'-phosphoribosylamino)uracil + Ammonium  (default)
   Genes: I6I11_02145
   MetaNetX MNXR97430

726. GTP diphosphohydrolase, EC 3.6.1.5
   GTP + 2 H2O -> GMP + 2 H+ + 2 Phosphate  (default)
   Genes: I6I11_03175
   MetaNetX MNXR100458

727. GTP amine hydrolysis (spontaneous)
   GTP + H2O + H+ -> Ammonium + XTP  (default)
   Genes: none (spontaneous)
   MetaNetX MNXR100459

728. Guanine reversible transport via proton symport
   Guanine (gua_e) + H+ (h_e) -> Guanine (gua_c) + H+ (h_c)  (default)
   Genes: I6I11_13390
   MetaNetX MNXR100466

729. Carboxylic acid dissociation
   CO2 + H2O <-> Carbonic acid  (default)
   Genes: I6I11_06925
   MetaNetX MNXR138493

730. Carboxylic acid dissociation
   H+ + Bicarbonate <-> Carbonic acid  (default)
   Genes: none (spontaneous)
   MetaNetX MNXR138494

731. Hydrogen peroxide transport via diffusion (external)
   Hydrogen peroxide (h2o2_e) <-> Hydrogen peroxide (h2o2_p)  (default)
   Genes: none (spontaneous)
   MetaNetX MNXR98640

732. H2O transport via diffusion
   H2O (h2o_e) <-> H2O (h2o_c)  (default)
   Genes: none (spontaneous)
   Rhea 29667, 29668; MetaNetX MNXR98641

733. H2O transport via diffusion (extracellular to periplasm)
   H2O (h2o_e) <-> H2O (h2o_p)  (default)
   Genes: none (spontaneous)
   Rhea 29667, 29668; MetaNetX MNXR98641

734. H2O transport via diffusion (periplasm)
   H2O (h2o_p) <-> H2O (h2o_c)  (default)
   Genes: none (spontaneous)
   Rhea 29667, 29668; MetaNetX MNXR98641

735. 3 hydroxyacyl CoA dehydrogenase  3 oxo  9Z  hexadecenyl CoA
   S 3 hydroxy 9Z hexadecenyl CoA + NAD+ -> 3 oxo 9Z hexadecenyl CoA + H+ + NADH  (default)
   Genes: I6I11_00375

736. Acetyl CoA C acyltransferase  cis tetradec 7 enoyl CoA
   3 oxo 9Z hexadecenyl CoA + CoA + 4 H+ -> Acetyl-CoA + Tetradecenoyl-CoA (n-C14:1CoA)  (default)

737. 3 hydroxyacyl CoA dehydrogenase  3 oxo  7Z  tetradecenyl CoA
   S 3 hydroxy 7Z tetradecenyl CoA + NAD+ -> 3 oxo 7Z tetradecenyl CoA + H+ + NADH  (default)
   Genes: I6I11_00375

738. R  Hydroxyacyl CoANADP oxidoreductase
   3 oxo 7Z tetradecenyl CoA + H+ + NADPH <-> (R)-3-hydroxy-cis-myristol-7-eoyl-CoA + NADP+  (default)

739. R hydroxy acyl CoA thioesterase  C141
   (R)-3-hydroxy-cis-myristol-7-eoyl-CoA + H2O -> 3 hydroxy cis myristol 7 en + CoA + H+  (default)
   Genes: I6I11_03225

740. R 3 Hydroxy acid transport diffusion C141   periplasm
   3 hydroxy cis myristol 7 en (R_3hcmrs7e_p) <-> 3 hydroxy cis myristol 7 en (R_3hcmrs7e_c)  (default)

741. 3 hydroxyacyl CoA dehydrogenase  3 oxo  5Z  dodedecenyl CoA
   S 3 hydroxy 5Z dodedecenyl CoA + NAD+ -> 3 oxo 5Z dodedecenyl CoA + H+ + NADH  (default)
   Genes: I6I11_00375

742. R  Hydroxyacyl CoANADP oxidoreductase
   3 oxo 5Z dodedecenyl CoA + NADPH <-> (R)-Hydroxydodecanoyl-5-en-CoA + NADP+ + 3 H+  (default)

743. R hydroxy acyl CoA thioesterase  C121
   (R)-Hydroxydodecanoyl-5-en-CoA + H2O -> 3 Hydroxydodecanoic 5 en acid + CoA  (default)
   Genes: I6I11_03225

744. R 3 Hydroxyacid Acyl CoA Synthetase  C121
   3 Hydroxydodecanoic 5 en acid + ATP + CoA -> (R)-Hydroxydodecanoyl-5-en-CoA + AMP + Diphosphate + H+  (default)

745. 3 hydroxyacyl CoA dehydrogenase  3 oxo  5Z  tetradecenyl CoA
   3-hydroxy-(5Z)-dodecenoyl-CoA + NAD+ -> 3 oxo 5Z tetradecenyl CoA + H+ + NADH  (default)
   Genes: I6I11_00375

746. R  Hydroxyacyl CoANADP oxidoreductase
   3 oxo 5Z tetradecenyl CoA + H+ + NADPH <-> 3 hydroxy 5Z tetradecenyl CoA + NADP+  (default)

747. R hydroxy acyl CoA thioesterase  C141
   3 hydroxy 5Z tetradecenyl CoA + H2O -> 3 hydroxy 5Z tetradecenic acid + CoA + H+  (default)
   Genes: I6I11_03225

748. R 3 Hydroxyacid Acyl CoA Synthetase  C141
   3 hydroxy 5Z tetradecenic acid + ATP + CoA -> 3 hydroxy 5Z tetradecenyl CoA + AMP + Diphosphate  (default)

749. 3 hydroxyacyl CoA dehydrogenase  3 oxo  5Z 8Z  tetradec dienyl CoA
   S 3 hydroxy 5Z 8Z tetradecedienyl CoA + NAD+ -> 3 oxo 5Z 8Z tetradec dienyl CoA + H+ + NADH  (default)
   Genes: I6I11_00375

750. R  Hydroxyacyl CoANADP oxidoreductase
   3 oxo 5Z 8Z tetradec dienyl CoA + H+ + NADPH <-> 3 hydroxy 5Z 8Z tetradecedienyl CoA + NADP+  (default)

751. R hydroxy acyl CoA thioesterase  C142
   3 hydroxy 5Z 8Z tetradecedienyl CoA + H2O -> 3 hydroxy 5Z 8Z tetradecedienic acid + CoA + H+  (default)
   Genes: I6I11_03225

752. R 3 Hydroxyacid Acyl CoA Synthetase  C142
   3 hydroxy 5Z 8Z tetradecedienic acid + ATP + CoA -> 3 hydroxy 5Z 8Z tetradecedienyl CoA + AMP + Diphosphate  (default)

753. 3 hydroxyacyl CoA dehydrogenase  3 oxo  6Z  dodedecenyl CoA
   S 3 hydroxy 6Z dodedecenyl CoA + NAD+ -> 3 oxo 6Z dodedecenyl CoA + H+ + NADH  (default)
   Genes: I6I11_00375

754. R  Hydroxyacyl CoANADP oxidoreductase
   3 oxo 6Z dodedecenyl CoA + H+ + NADPH <-> 3 hydroxy 6Z dodedecenyl CoA + NADP+  (default)

755. R hydroxy acyl CoA thioesterase  C121d6
   3 hydroxy 6Z dodedecenyl CoA + H2O -> 3 Hydroxydodecanoic 6 en acid + CoA + H+  (default)
   Genes: I6I11_03225

756. R 3 Hydroxyacid Acyl CoA Synthetase  C121d6
   3 Hydroxydodecanoic 6 en acid + ATP + CoA -> 3 hydroxy 6Z dodedecenyl CoA + AMP + Diphosphate  (default)